Pathway figure: Model for the RASSF1A/MOAP-1 proapoptotic pathway
Paper: RASSF1 Polymorphisms in Cancer. Marilyn Gordon, et al. Mol Biol Int. 2012;2012:365213. PMC3371342, F3
Automatic matches of the figure's words to Homo sapiens gene names (unchecked): TNFRSF1A, TNF, YWHAQ, MOAP1, MAP1S

Caption: Model for the RASSF1A/MOAP-1 proapoptotic pathway. Death receptor-induced cell death (TNFα is used as an example) can result in the recruitment of protein complexes to activate Bax and promote apoptosis. Basally, RASSF1A is kept complexed with 14-3-3 by GSK-3β phosphorylation in order to prevent unwanted recruitment of RASSF1A to death receptor and uncontrolled stimulation of Bax and apoptosis. Once a death receptor stimuli have been received (TNFα as shown above), the TNF-R1/MOAP-1/RASSF1A complex promotes the “open” form of MOAP-1 to associate with Bax. This in turn results in Bax conformational change and recruitment to the mitochondria to initiate cell death. Following release from TNF-R1/MOAP-1 complex, RASSF1A may reassociate with 14-3-3 to prevent continued stimulation of this cell death pathway (unpublished observations). Please see text for further details.
